Pathway figure: Peroxisome proliferator-activated receptor B/D regulates cerebral vasospasm after subarachnoid hemorrhage via modulating vascular smooth muscle cells phenotypic conversion
Paper: Peroxisome proliferator-activated receptor β/δ regulates cerebral vasospasm after subarachnoid hemorrhage via modulating vascular smooth muscle cells phenotypic conversion. Li Xu, et al. Mol Med Rep. 2021 Dec;24(6):860. PMC8548938, F8

Caption: Proposed pathway in the present study. SAH, subarachnoid hemorrhage; PPARβ/δ, peroxisome proliferator-activated receptor β/δ; p-, phosphorylated; Elk-1, ETS domain-containing protein Elk-1; p90RSK, p90 ribosomal S6 kinase; SRF, serum response factor.
